Increased, Appetite and hunger leads to Abnormal, Foraging activity and behavior
Key event relationship 568, AOP-Wiki
Upstream event: Increased, Appetite and hunger
Downstream event: Abnormal, Foraging activity and behavior

Part of:
- Increased metabolic stress contributes to abnormal foraging and leads to colony loss/failure (AOP 81)